# ER degradation enhancer, mannosidase alpha-like 2
KEGG ortholog K10085
Symbol: EDEM2

Pathways:
* Protein processing in endoplasmic reticulum (map04141)

Functional classification:
* KEGG Orthology (KO) > Brite Hierarchies > Protein families: signaling and cellular processes > Lectins
* Lectins > M-type lectins

Genes in model organisms:
* Homo sapiens (human): MMP24-AS1-EDEM2, EDEM2
* Mus musculus (house mouse): Edem2
* Drosophila melanogaster (fruit fly): Edem1
* Caenorhabditis elegans (nematode): F10C2.5
* Arabidopsis thaliana (thale cress): AT5G43710
* Rattus norvegicus (rat): Edem2
* Danio rerio (zebrafish): edem2
* Oryza sativa japonica (Japanese rice): 4327149

References:
* Mast SW et al. Human EDEM2, a novel homolog of family 47 glycosidases, is involved in ER-associated degradation of glycoproteins. Glycobiology 15:421-36 (2005) doi:10.1093/glycob/cwi014
